Drug: Cloxazolam (JP18/INN)
KEGG drug D01268
Also called: Sepazon (TN)

Properties
  Formula: C17H14Cl2N2O2
  Exact mass: 348.0432
  Mol weight: 349.21

Efficacy
  Antianxiety, Minor tranquilizer, Sedative-hypnotic

Pathways of the targets
  Neuroactive ligand-receptor interaction (hsa04080)
  GABAergic synapse (hsa04727)

Class
  Neuropsychiatric agent
  DG01567  GABA-A receptor agonist
  DG01914  Anxiolytics, benzodiazepine derivatives

Classification
  Anatomical Therapeutic Chemical (ATC) classification > N NERVOUS SYSTEM > N05 PSYCHOLEPTICS > N05B ANXIOLYTICS > N05BA Benzodiazepine derivatives > N05BA22 Cloxazolam
  Therapeutic category of drugs in Japan > 1  Agents affecting nervous system and sensory organs > 11  Agents affecting central nervous system > 112  Hypnotics and sedatives, anxiolytics > 1124  Benzodiazepins
  Drug groups > Neuropsychiatric agent > DG01567  GABA-A receptor agonist
  Drug groups > Neuropsychiatric agent > DG01914  Anxiolytics, benzodiazepine derivatives
  Target-based classification of drugs > Ion channels > Ligand-gated ion channels > GABA (ionotropic) > GABR
  Drugs listed in the Japanese Pharmacopoeia > Chemicals
  Narcotics and psychotropics in Japan [br08308.html] > Psychotropics by Cabinet order Article 3 (78 substances)

Comment
  Benzodiazepine derivative
  Therapeutic category: 1124
  ATC code: N05BA22
  Product: D01268<JP>

Cross-references
  CAS: 24166-13-0
  PubChem: 7848331
  LigandBox: D01268
  NIKKAJI: J3.158E
